MNXR135966: Phospholipase A2 (phosphatidylethanolamine, n-C14:0) (periplasm)

Reaction: phosphatidylethanolamine ditetradecanoyl + H2O = tetradecanoate + 1-Acyl-sn-glycero-3-phosphoethanolamine tetradecanoyl
Not balanced or not checked.
Compounds:
- phosphatidylethanolamine ditetradecanoyl (MNXM162700; seedM:cpd15529)
- H2O (WATER; mnx:WATER), H2O, charge 0, SMILES [H]O[H]
- tetradecanoate (MNXM314; chebi:30807), C14H27O2, charge -1, SMILES CCCCCCCCCCCCCC(=O)[O-]
- 1-Acyl-sn-glycero-3-phosphoethanolamine tetradecanoyl (MNXM6598; seedM:cpd15314)
EC numbers: 3.1.1.4 (phospholipase A2)

The same reaction in each source database:
- ModelSEED rxn09152 (Phospholipase A2 (phosphatidylethanolamine, n-C14:0) (periplasm); PLIPA2E140pp; Phospholipase A2 (phosphatidylethanolamine, n-C14:0)): H2O + phosphatidylethanolamine ditetradecanoyl = H+ + Myristic acid + 1-Acyl-sn-glycero-3-phosphoethanolamine tetradecanoyl
